Ggt5, gamma-glutamyltransferase 5 (Mus musculus)

Lipid-related gene in the LIPID MAPS Proteome Database (LMP001290). Gene ID 23887. UniProt Q9Z2A9.

Synonyms: AI551243; GGL; GGT-REL; Ggtla1
Alternate names: gamma-glutamyltransferase 5; GGT 5; glutathione hydrolase 5; leukotriene-C4 hydrolase; gamma-glutamyl leukotrienase; gamma-glutamyltranspeptidase 5; gamma-glutamyltransferase-like activity 1
Map Location: 10 C1 10
EC Number: 2.3.2.2
Catalytic Activity: A (5-L-glutamyl)-peptide + an amino acid = a peptide + a 5-L-glutamyl amino acid.
Catalytic Activity: Glutathione + H(2)O = L-cysteinylglycine + L- glutamate.
Catalytic Activity: Leukotriene C(4) + H(2)O = leukotriene D(4) + L-glutamate.
Function: Cleaves the gamma-glutamyl peptide bond of glutathione conjugates, but maybe not glutathione itself. Converts leukotriene C4 (LTC4) to leukotriene D4 (LTD4).
Pathway: Lipid metabolism; leukotriene D4 biosynthesis.
Pathway: Sulfur metabolism; glutathione metabolism.
Ptm: Cleaved by autocatalysis into a large and a small subunit. {ECO:0000250}.
Similarity: Belongs to the gamma-glutamyltransferase family. {ECO:0000305}.
Subcellular Location: Membrane {ECO:0000250}; Single-pass type II membrane protein {ECO:0000250}.
Subunit: Heterodimer composed of the light and heavy chains. The active site is located in the light chain (By similarity). {ECO:0000250}.
Tissue Specificity: Very low level of expression. Detected in spleen lymphocytes, medullary and paracortical thymic lymphocytes, lung interstitial cells, bronchial epithelium, proximal tubules in kidney, crypt cells in small intestine, neurons in brain stem and cerebral cortex and in Purkinje cells.
KEGG pathways: Arachidonic acid metabolism; Cyanoamino acid metabolism; Glutathione metabolism
GO function: gamma-glutamyltransferase activity (IDA); glutathione hydrolase activity (IEA)
GO process: glutathione biosynthetic process (IEA); inflammatory response (IMP); leukotriene biosynthetic process (IMP)
GO component: integral component of membrane (IEA); plasma membrane (IDA)
Domains: Gamma-glutamyltranspeptidase; Nucleophile aminohydrolases, N-terminal